Organism: Saccharomyces cerevisiae S288C
EC: 6.3.2.12

## Function
Glutamate-adding enzyme which catalyzes the binding of the first glutamyl side chain to dihydropteroate. Leads to the de nove synthesis of tetrahydrofolate.

## Reactions catalysed
7,8-Dihydropteroic acid + Adenosine triphosphate + L-Glutamic acid => Adenosine diphosphate + Phosphate + Hydrogen Ion + 7,8-dihydrofolate monoglutamate

Enzyme or complex: FOLic acid synthesis 3 (FOL3, UniProt Q12676)